Caption: Sphingosine‐1‐phosphate lyase‐1 (SGPL1) disruption causes adrenal insufficiency. (A) SGPL1 regulates breakdown of ceramide, a pathway associated with several established metabolic disorders (sphingolipidoses). (B) The Sgpl1‐/‐ knockout mouse has an adrenal phenotype including depleted lipid in zona glomerulosa cells. Panels (A) and (B) modified from Prasad R, Hadjidemetriou I, Maharaj A, et al Sphingosine‐1‐phosphate lyase mutations cause primary adrenal insufficiency and steroid‐resistant nephrotic syndrome. J Clin Invest. 2017;127(3):942‐953 © 2017 The Authors (http://creativecommons.org/licenses/by/4.0/)
Paper: Primary adrenal insufficiency: New genetic causes and their long‐term consequences. Federica Buonocore, et al. Clin Endocrinol (Oxf). 2020 Jan;92(1):11-20. PMC6916405, F4
Pathway figure: Sphingosine‐1‐phosphate lyase‐1 (SGPL1) disruption causes adrenal insufficiency
